# Pennigritrem
KEGG compound C20599

Properties
Formula: C37H44ClNO6
Exact mass: 633.2857
Mol weight: 634.2014

Classification
Natural toxins > Fungal toxins > Mycotoxins > Indole diterpene alkaloids

Cross-references
CAS: 139682-30-7
PubChem: 254741168
ChEBI: 138884
